DMBT1 (Homo sapiens): relations recorded in Comparative Toxicogenomics Database
This database curates links between chemicals and genes. Its gene-to-gene pairs are inferred by rule, often only because both genes are linked to the same chemical, so the cited papers may not show a direct effect.

DMBT1 has its expression controlled by ESR1 [PMID 15564322]; ESR2 [PMID 20404318]; TGFB1 [PMID 30165855].
DMBT1 is affected by 17beta-estradiol [PMID 17404688, 20404318, 30165855]; 2,3,7,8-tetrachlorodibenzodioxine [PMID 14761676]; 3,3',5-triiodo-L-thyronine [PMID 14761676]; Arsenic [PMID 25304211]; CGP 52608 [PMID 28238834]; Licochalcone B [PMID 33647349]; N(alpha)-methyl-L-tryptophan [PMID 31054353]; Resveratrol [PMID 23557933]; acrolein [PMID 32699268]; aflatoxin B1 [PMID 27153756]; all-trans-retinoic acid [PMID 15498508]; alpha-pinene [PMID 32699268]; benzo[a]pyrene [PMID 27901495, 30157460]; benzo[e]pyrene [PMID 30157460]; bisphenol A [PMID 29275510, 32145629, 33376534]; fulvestrant [PMID 15564322]; ivermectin [PMID 32959892]; methapyrilene [PMID 30157460]; ozone [PMID 32699268]; progesterone [PMID 17404688]; raloxifene hydrochloride [PMID 15564322]; sodium arsenite [PMID 34032870]; tamibarotene [PMID 15498508]; tamoxifen [PMID 15564322]; temozolomide [PMID 31758290].
DMBT1 is affected by volatile organic compound [PMID 32699268].
DMBT1 is in a complex with RORA.